# membrane-associated protein
KEGG ortholog K03975
Symbol: dedA

## Genes in model organisms
* Escherichia coli K-12 MG1655: dedA
* Mycobacterium tuberculosis H37Rv: Rv0364
* Pseudomonas aeruginosa PAO1: PA4029
